Reaction: H2O + H-D-Ile-Pro-Arg-p-nitroanilide <-> 4-Nitroaniline + H-D-Ile-Pro-Arg (SABIO-RK)

Homo sapiens: coagulation factor VIIa (EC 3.4.21.21).
  H2O + H-D-Ile-Pro-Arg-p-nitroanilide => H-D-Ile-Pro-Arg + 4-Nitroaniline; recombinant; pH 7.4; concentration(sTF) 1e-07 M, concentration(H-D-Ile-Pro-Arg-p-nitroanilide) 0.0001 to 0.01 M, concentration(unknown compound) 1e-08 M, Kd(sTF) 3.4e-09 M, Km(H-D-Ile-Pro-Arg-p-nitroanilide) 0.0015 ± 0.0001 M
Homo sapiens: coagulation factor VIIa (EC 3.4.21.21), F7 (P08709). Source: Prevention of beta strand movement into a zymogen-like position does not confer higher activity to coagulation factor VIIa (PMID 15518559).
  H-D-Ile-Pro-Arg-p-nitroanilide + H2O => 4-Nitroaniline + H-D-Ile-Pro-Arg; recombinant; pH 7.4; concentration(H-D-Ile-Pro-Arg-p-nitroanilide) 0.0001 to 0.01 M, concentration(unknown compound) 1e-07 M, Km(H-D-Ile-Pro-Arg-p-nitroanilide) 0.008 ± 0.0006 M
  H-D-Ile-Pro-Arg-p-nitroanilide + H2O => H-D-Ile-Pro-Arg + 4-Nitroaniline
  H2O + H-D-Ile-Pro-Arg-p-nitroanilide => H-D-Ile-Pro-Arg + 4-Nitroaniline; cofactor sTF
  H2O + H-D-Ile-Pro-Arg-p-nitroanilide => 4-Nitroaniline + H-D-Ile-Pro-Arg; cofactor sTF
Homo sapiens: thrombin (EC 3.4.21.5), F2 (P00734). Source: Expression, purification, and inhibitory properties of human proteinase inhibitor (PMID 9402754).
  H2O + H-D-Ile-Pro-Arg-p-nitroanilide => H-D-Ile-Pro-Arg + 4-Nitroaniline; rate law Michaelis-Menten; pH 7.5, 25 °C; kcat 101 s^-1, concentration(unknown compound) 5e-09 M, Km(H-D-Ile-Pro-Arg-p-nitroanilide) 9e-06 M
Homo sapiens: thrombin (EC 3.4.21.5), SERPINB8 (P50452), F2 (P00734). Source: Expression, purification, and inhibitory properties of human proteinase inhibitor (PMID 9402754).
  H-D-Ile-Pro-Arg-p-nitroanilide + H2O => H-D-Ile-Pro-Arg + 4-Nitroaniline; inhibited by PI8; rate law Inhibition; pH 7.5, 25 °C; concentration(unknown compound) 5e-09 M, rate const. 1e+05 ± 1e+04 M^-1 s^-1, concentration(PI8) 0 to 7.5e-09 M, concentration(H-D-Ile-Pro-Arg-p-nitroanilide) 0.005 M, Ki(PI8) 3.5e-10 ± 1.2e-10 M
Sus scrofa: trypsin (EC 3.4.21.4), P00761. Source: Expression, purification, and inhibitory properties of human proteinase inhibitor (PMID 9402754).
  H-D-Ile-Pro-Arg-p-nitroanilide + H2O => H-D-Ile-Pro-Arg + 4-Nitroaniline; rate law Michaelis-Menten; recombinant; pH 7.5, 25 °C; concentration(unknown compound) 5e-09 M, Km(H-D-Ile-Pro-Arg-p-nitroanilide) 1.5e-05 M, kcat 140 s^-1
Sus scrofa: trypsin (EC 3.4.21.4), P00761, SERPINB8 (P50452). Source: Expression, purification, and inhibitory properties of human proteinase inhibitor (PMID 9402754).
  H-D-Ile-Pro-Arg-p-nitroanilide + H2O => H-D-Ile-Pro-Arg + 4-Nitroaniline; inhibited by PI8; rate law Competitive inhibition; recombinant; pH 7.5, 25 °C; concentration(PI8) 0 to 7.5e-09 M, concentration(unknown compound) 5e-09 M, concentration(H-D-Ile-Pro-Arg-p-nitroanilide) 0.00025 M, Ki(PI8) 3.8e-09 ± 2e-10 M